Ergothioneine biosynthesis in Caldithrix abyssi

Class: Amino-acid biosynthesis

Member: Metallopterin-dependent ergothioneine synthase, gene ENK44_09415, UniProt A0A7V4WV16, EC 2.8.1.-
  hercynine + L-cysteine => ergothioneine (thione form) + L-alanine [RHEA:85587] PMID:36186560
  Cofactors: [4Fe-4S] cluster, Mo-bis(molybdopterin guanine dinucleotide), W-bis(molybdopterin guanine dinucleotide), pyridoxal 5'-phosphate
  Evidence for the pathway: experimental (PMID:36186560)
